soraphen polyketide synthase A
KEGG ortholog K16401
Symbol: sorA

## Pathways
Type I polyketide structures (map01052)

## Functional classification
KEGG Orthology (KO) > Brite Hierarchies > Protein families: metabolism > Polyketide biosynthesis proteins
Polyketide biosynthesis proteins > Polyketide synthase (PKS) > Modular type I PKS > cis-AT PKS > Soraphen PKS

## References
Ligon J et al. Characterization of the biosynthetic gene cluster for the antifungal polyketide soraphen A from Sorangium cellulosum So ce26. Gene 285:257-67 (2002) PMID:12039053
